Curated chemical-gene interactions, Comparative Toxicogenomics Database
Organism: Mus musculus

Effects on cell and tissue processes:
- [bisphenol S affects amino acid biosynthetic process] which results in increased abundance of the compound, in Liver (PMID 31778932)
- [methylone affects amino acid biosynthetic process] which results in increased abundance of the compound, in Hepatocytes, Cells, Cultured (PMID 31494693)
- [Arsenic affects amino acid metabolic process] which results in increased abundance of the compound, in Serum (PMID 37888683)
- [Cadmium affects amino acid metabolic process] which results in increased abundance of the compound, in Lung (PMID 27401458)
- [Doxorubicin affects amino acid metabolic process] which affects the abundance of the compound, in Serum (PMID 36587877)
- [Doxorubicin affects amino acid metabolic process] which results in increased abundance of the compound, in Heart (PMID 36100043)
- fuzi drug herbal affects the reaction [[Doxorubicin affects amino acid metabolic process] which affects the abundance of the compound], in Serum (PMID 36587877)
- GW 4064 inhibits the reaction [[Arsenic affects amino acid metabolic process] which results in increased abundance of the compound], in Serum (PMID 37888683)
- [Huang Qi co-treated with fuzi drug herbal] affects the reaction [[Doxorubicin affects amino acid metabolic process] which affects the abundance of the compound], in Serum (PMID 36587877)
- [sodium p-perfluorous nonenoxybenzene sulfonate affects amino acid metabolic process] which results in increased abundance of the compound, in Serum (PMID 35377151)
- [Tetrachlorodibenzodioxin affects amino acid metabolic process] which results in increased abundance of the compound, in Serum (PMID 38013089)
- [[Vehicle Emissions results in increased abundance of Particulate Matter] which affects neurotransmitter metabolic process] which results in decreased abundance of the compound, in Frontal Lobe (PMID 38056096)
- [diosbulbin B results in increased response to chemical] which results in decreased abundance of the compound, in Liver (PMID 32148032)
- [Cisplatin affects tyrosine metabolic process] which results in decreased abundance of the compound, in Serum (PMID 36100043)
- [decabromodiphenyl ethane affects tyrosine metabolic process] which results in increased abundance of the compound, in Liver (PMID 35817173)
- [Docetaxel affects tyrosine metabolic process] which results in decreased abundance of the compound, in Serum (PMID 36100043)
- [Docetaxel affects tyrosine metabolic process] which results in increased abundance of the compound, in Kidney (PMID 36100043)
- [Doxorubicin affects tyrosine metabolic process] which results in increased abundance of the compound, in Kidney (PMID 36100043)
- [Endosulfan affects tyrosine metabolic process] which results in decreased abundance of the compound, in Testis (PMID 30502743)
- [endosulfan sulfate affects tyrosine metabolic process] which results in decreased abundance of the compound, in Testis (PMID 30502743)

Compound: Tyrosine (MeSH D014443)
